Organism: Homo sapiens
Category: Metabolite Pathway / Metabolic

Compounds and other labels in the diagram
Amino acids; Antigen; Protein

Pathway: Yersinia pestis 195/p antigen (formaldehyde inactivated) Drug Metabolism (SMP0129800)